# Transfer of a ribosyl group: reactions of human microbiome metabolites

Source: MiMeDB, the Microbial Metabolites Database

## Reactions (main precursor => main product)
Phosphoribosyl pyrophosphate => Phosphoribosyl-ATP; enzyme: ATP phosphoribosyltransferase; found in 1 microbe, among them Escherichia coli; source PathBank
Nicotinic acid => Nicotinamide ribotide; enzyme: Nicotinate phosphoribosyltransferase; found in 1 microbe, among them Escherichia coli; source PathBank
L-Glutamine => L-Glutamic acid; enzyme: Amidophosphoribosyltransferase; found in 1 microbe, among them Escherichia coli; source PathBank
Orotic acid => Orotidylic acid; enzyme: Orotate phosphoribosyltransferase; found in 1 microbe, among them Escherichia coli; source PathBank
Nicotinamide ribotide => Nicotinic acid; enzyme: Nicotinate-nucleotide--dimethylbenzimidazole phosphoribosyltransferase; found in 1 microbe, among them Escherichia coli; source PathBank
7-Aminomethyl-7-carbaguanine => Guanine; enzyme: Queuine tRNA-ribosyltransferase; found in 1 microbe, among them Escherichia coli; source PathBank
Hypoxanthine => Inosinic acid; enzyme: Xanthine-guanine phosphoribosyltransferase; found in 1 microbe, among them Escherichia coli; source PathBank
Adenine => Adenosine monophosphate; enzyme: Adenine phosphoribosyltransferase; found in 1 microbe, among them Escherichia coli; source PathBank
Guanine => Guanosine monophosphate; enzyme: Xanthine-guanine phosphoribosyltransferase; found in 1 microbe, among them Escherichia coli; source PathBank
Xanthine => Xanthylic acid; enzyme: Xanthine-guanine phosphoribosyltransferase; found in 1 microbe, among them Escherichia coli; source PathBank
Phosphoribosyl pyrophosphate => 1-(5-phosphoribosyl)-ATP; enzyme: ATP phosphoribosyltransferase; found in 1 microbe; source PathBank
Nicotinic acid => Nicotinic acid mononucleotide; enzyme: Nicotinate phosphoribosyltransferase; found in 1 microbe; source PathBank
2-Aminobenzoic acid => N-(5-phosphoribosyl)-anthranilate; enzyme: Anthranilate phosphoribosyltransferase; found in 1 microbe; source PathBank
Orotic acid => Orotidylic acid; enzyme: Orotate phosphoribosyltransferase 2; found in 1 microbe; source PathBank
Queuine => Guanine; enzyme: Queuine tRNA-ribosyltransferase catalytic subunit; found in 1 microbe, among them Schizosaccharomyces pombe; source RHEA
NAD => Niacinamide; enzyme: Type VI secretion system spike protein VgrG1; found in 24 microbes, among them Aeromonas hydrophila, Mycobacterium avium, Vibrio cholerae, Vibrio splendidus, Serratia proteamaculans, Pseudomonas putida, Salmonella enterica, Pseudomonas aeruginosa, Legionella pneumophila, Photorhabdus luminescens, Enterococcus faecalis, Escherichia virus T4, Enterobacteria phage T2, Enterobacteria phage T6; source RHEA
NAD => Niacinamide; enzyme: NAD(+)--arginine ADP-ribosyltransferase; found in 3 microbes, among them Escherichia virus T4, Enterobacteria phage T2, Enterobacteria phage T6; source RHEA
7-Aminomethyl-7-carbaguanine => Guanine; enzyme: Putative queuine tRNA-ribosyltransferase; found in 461 microbes, among them Archaeoglobus fulgidus, Listeria welshimeri, Aeromonas hydrophila, Shewanella sp. ANA-3, Syntrophobacter fumaroxidans, Francisella tularensis, Bacillus thuringiensis, Campylobacter fetus, Escherichia coli, Yersinia enterocolitica, Azoarcus sp. BH72, Neisseria meningitidis, Borrelia turicatae, Shewanella sp. W3-18-1, Shewanella amazonensis, Psychromonas ingrahamii, Acidovorax citrulli, Marinobacter nauticus, Desulfovibrio vulgaris, Polaromonas naphthalenivorans, Campylobacter jejuni, Acidovorax sp. JS42, Verminephrobacter eiseniae, Prochlorococcus marinus, Streptococcus pyogenes, Lactococcus lactis, Methylibium petroleiphilum, Streptococcus salivarius, Shewanella baltica, Clostridium thermocellum, Acinetobacter baumannii, Actinobacillus pleuropneumoniae, Rhodobacter sphaeroides, Shewanella loihica, Herminiimonas arsenicoxydans, thermodenitrificans, Desulfotomaculum reducens, Aeromonas salmonicida, Yersinia pestis, Streptococcus suis, Enterobacter sp. 638, Shewanella putrefaciens, Candidatus Vesicomyosocius okutanii, Pelotomaculum thermopropionicum, Dichelobacter nodosus, Vibrio cholerae, Dehalococcoides sp. BAV1, Clostridium botulinum, Thermotoga petrophila, Staphylococcus aureus, Clostridium kluyveri, Haemophilus influenzae, Roseiflexus sp. RS-1, Psychrobacter sp. PRwf-1, Thermosipho melanesiensis, Nitratiruptor sp. SB155-2, Sulfurovum sp. NBC37-1, Janthinobacterium sp. Marseille, Klebsiella pneumoniae, Actinobacillus succinogenes, pseudotuberculosis, Bacillus cytotoxicus, Campylobacter curvus, Campylobacter hominis, Vibrio campbellii, amyloliquefaciens, Campylobacter concisus, Citrobacter koseri, Streptococcus gordonii, Arcobacter butzleri, Rickettsia canadensis, Rickettsia massiliae, Bacillus pumilus, Shewanella sediminis, Serratia proteamaculans, Rickettsia akari, Rickettsia rickettsii, Rickettsia bellii, Shewanella pealeana, Dinoroseobacter shibae, Desulfococcus oleovorans, Herpetosiphon aurantiacus, Delftia acidovorans, Sorangium cellulosum, Gluconacetobacter diazotrophicus, Lachnoclostridium phytofermentans, Salmonella enterica, Bacillus weihenstephanensis, Chlamydia trachomatis, Thermoanaerobacter sp. X514, Thermoanaerobacter pseudethanolicus, Xanthomonas campestris, Leptospira biflexa, Shewanella halifaxensis, Francisella philomiragia, Xylella fastidiosa, Lysinibacillus sphaericus, Candidatus Desulforudis audaxviator, Streptococcus pneumoniae, Thermotoga sp. RQ2, Leptothrix cholodnii, Natranaerobius thermophilus, Stenotrophomonas maltophilia, Borrelia hermsii, Xanthomonas oryzae, Shigella boydii, Ralstonia pickettii, Helicobacter pylori, tasmaniensis, Methylacidiphilum infernorum, Cupriavidus taiwanensis, Proteus mirabilis, Neisseria gonorrhoeae, Acidithiobacillus ferrooxidans, Vibrio fischeri, Borrelia duttonii, Borrelia recurrentis; source RHEA
NAD => Niacinamide; enzyme: Protein ADP-ribosyltransferase; found in 2 microbes, among them Staphylococcus aureus, Streptococcus pyogenes; source RHEA
L-Asparagine => Niacinamide; enzyme: Mono-ADP-ribosyltransferase C3; found in 3 microbes; source RHEA